Pathway figure: Rationale for the problematic role of B2 adrenergic agonists in clinical trials
Paper: Cytokine–Ion Channel Interactions in Pulmonary Inflammation. Jürg Hamacher, et al. Front Immunol. 2017;8:1644. PMC5758508, F8
Possible Homo sapiens genes, matched automatically to the figure's text: CFTR, GRK2, PC, CTNNB1

Caption: Rationale for the problematic role of β2 adrenergic agonists in clinical trials. Schematic representation of the mechanisms by which interleukin-8 (IL-8)/cytokine-induced neutrophil chemokine (CINC)-1 and transforming growth factor (TGF)-β1 have a synergistic inhibitory effect on the β2-adrenergic receptor (β2AR) signaling pathway in type II alveolar (ATII) cells. IL-8/CINC-1 and TGF-β1 cause the activation of different phosphoinositide 3-kinase (PI3K) isoforms. However, IL-8/CINC-1 but not TGF-β1 phosphorylates G-protein-coupled receptor kinase 2 (GRK2) via a protein kinase C-zeta (PKC-ζ)-dependent mechanism explaining why the blockade of IL-8/CINC-1 prevents the TGF- β1-mediated inhibition of the β2AR signaling pathway in ATII cells. This results in the translocation of the protein complex GRK2 and PI3K to the cell membrane. This protein complex causes phosphorylation at the Ser355 heterologous desensitization and downregulation of the β2AR in ATII cells. IL-8/CINC-1 and TGF-β1 then prevent the activation of 3′-5′-cyclic adenosine monophosphate (cAMP)/protein kinase A (PKA) pathway that upregulates the vectorial fluid transport across the alveolar epithelium via phosphorylation and increased expression of cystic fibrosis transmembrane conductance regulator (CFTR) at the plasma membrane of ATII cells. The solid lines indicate the pathways stimulated by IL-8/CINC-1 and the dashed lines indicate the pathways inhibited by these mediators ().
